Organism: Mus musculus
Source: PhosphoSitePlus regulatory sites

Modified sites with a known effect (2):
- Y272 phosphorylation: KCNKPTVyGVSPIHD | function: enzymatic activity, induced | PMID 12748290
- Y439 phosphorylation: RLMTGDTyTAHAGAK | domain PK_Tyr_Ser-Thr | function: enzymatic activity, induced | PMID 12748290

Protein: Abl2 (ABL proto-oncogene 2, non-receptor tyrosine kinase)
Protein type: EC 2.7.10.2; KINASE; Kinase, protein; Oncoprotein; Protein kinase, TK; Protein kinase, tyrosine (non-receptor)
UniProt: Q4JIM5
